solanidine
Homo sapiens, Comparative Toxicogenomics Database, MeSH C013255

Solanidine results in decreased activity of protein:
- BCHE (PMID 31152736)

Effects on cell and tissue processes:
- [sodium arsenite affects lipid metabolic process] which results in decreased abundance of solanidine, in Hep G2 Cells (PMID 38734222)
